RING finger protein 113A
KEGG ortholog K13127
Symbol: RNF113A, CWC24

Genes in model organisms:
  Homo sapiens (human): RNF113A
  Mus musculus (house mouse): Rnf113a2, Rnf113a1
  Drosophila melanogaster (fruit fly): mdlc
  Caenorhabditis elegans (nematode): rnf-113
  Saccharomyces cerevisiae (budding yeast): CWC24
  Arabidopsis thaliana (thale cress): AT1G01350, AT4G01023, AT5G06420
  Rattus norvegicus (rat): Rnf113a1, Rnf113a2
  Oryza sativa japonica (Japanese rice): OsC3H15
